4-trimethylaminobutyraldehyde dehydrogenase (gene ALDH9A1, UniProt Q2KJH9, BMDBP00593)

Organism: Bos taurus
Type: enzyme
EC: 1.2.1.47, 1.2.1.3, 1.2.1.46, 1.2.1.19
General function: Energy production and conversion
Specific function: Converts gamma-trimethylaminobutyraldehyde into gamma-butyrobetaine.

Associated metabolites:
NAD; Acetaldehyde; 4-Trimethylammoniobutanoic acid; 4-Trimethylammoniobutanal; NADH

Pathways:
Amine and polyamine biosynthesis; Carnitine biosynthesis; Carnitine Synthesis (SMP0087187)